MNXR168744: reaction in the MetaNetX namespace

Reaction: AH2 + pyruvate = (S)-lactate + A
Not balanced or not checked.

The same reaction in each source database:
- Rhea 45816: (S)-lactate + A = pyruvate + AH2
